alpha,beta-methyleneadenosine 5'-diphosphate
organism not stated, Comparative Toxicogenomics Database, MeSH C523965

Alpha,beta-methyleneadenosine 5'-diphosphate results in decreased activity of protein:
- NT5E (PMID 17643826)
